Pathway: L-valine biosynthesis
Organism: Saccharopolyspora erythraea (strain ATCC 11635 / DSM 40517 / JCM 4748 / NBRC 13426 / NCIMB 8594 / NRRL 2338)

Class: Amino-acid biosynthesis

Sub-pathway: L-valine from pyruvate
Step 2 of 4: Ketol-acid reductoisomerase (NADP(+)), gene ilvC (SACE_6157), UniProt A4FMQ5, EC 1.1.1.86
  (2R)-2,3-dihydroxy-3-methylbutanoate + NADP(+) = (2S)-2-acetolactate + NADPH + H(+) [RHEA:22068]
  (2R,3R)-2,3-dihydroxy-3-methylpentanoate + NADP(+) = (S)-2-ethyl-2-hydroxy-3-oxobutanoate + NADPH + H(+) [RHEA:13493]
  Cofactors: Mg(2+)
  Evidence for the pathway: by sequence model
